Organism: Burkholderia ambifaria (strain MC40-6)

Member: S-adenosylmethionine:tRNA ribosyltransferase-isomerase, gene queA (BamMC406_0638), UniProt B1YTH0, EC 2.4.99.17
  7-aminomethyl-7-carbaguanosine(34) in tRNA + S-adenosyl-L-methionine = epoxyqueuosine(34) in tRNA + adenine + L-methionine + 2 H(+) [RHEA:32155]
  Location: Cytoplasm
  Function: Transfers and isomerizes the ribose moiety from AdoMet to the 7-aminomethyl group of 7-deazaguanine (preQ1-tRNA) to give epoxyqueuosine (oQ-tRNA).
  Evidence for the pathway: by sequence model
Member: NADPH-dependent 7-cyano-7-deazaguanine reductase, gene queF (BamMC406_2655), UniProt B1YWG4, EC 1.7.1.13
  7-aminomethyl-7-carbaguanine + 2 NADP(+) = 7-cyano-7-carbaguanine + 2 NADPH + 3 H(+) [RHEA:13409]
  Location: Cytoplasm
  Function: Catalyzes the NADPH-dependent reduction of 7-cyano-7-deazaguanine (preQ0) to 7-aminomethyl-7-deazaguanine (preQ1).
  Evidence for the pathway: by sequence model

Pathway: tRNA-queuosine biosynthesis (trna modification) in Burkholderia ambifaria (strain MC40-6).
